Organism: Mus musculus

Receptors in cell-cell communication lists:
Smad3 (SMAD family member 3): listed by LIANA mouse consensus, OmniPath ligrecextra; stimulation; PMID 20061380, 20704570, 23331499

Ligand: Mtmr4
Protein name: Phosphatidylinositol-3,5-bisphosphate 3-phosphatase MTMR4